MNXR142947: 7 8 Diaminononanoate exchange

Reaction: (7R,8S)-7,8-diammoniononanoate [side 1] = (7R,8S)-7,8-diammoniononanoate [side 2]
Mass and charge balanced. Transport between compartments.

The same reaction in each source database:
- BiGG EX_dann_e (7 8 Diaminononanoate exchange): 7,8-Diaminononanoate [model boundary] = 7,8-Diaminononanoate [extracellular]
- ModelSEED rxn38790 (DAPA transport (Mitochondrial membrane); DAPA transport; TRANS-RXNBWI-22.cm): 7-8-Diaminononanoate [outside] = 7-8-Diaminononanoate [inside]
